Pathway figure: Schematic diagram summarized as a possible mechanism of action of melamine causing tubular cell injury via CSR-mediated Ca2+signaling pathway
Paper: Melamine induces Ca2+-sensing receptor activation and elicits apoptosis in proximal tubular cells. Allen J. Yiu, et al. Am J Physiol Cell Physiol. 2017 Jul 1;313(1):C27-C41. PMC5538798, F10
Possible Homo sapiens genes, matched automatically to the figure's text: ME1, BAX, TGFB1

Caption: A schematic diagram summarized as a possible mechanism of action of melamine causing tubular cell injury via CSR-mediated Ca2+signaling pathway. Melamine activates CSR and generates a PLC-β-mediated Ca2+ entry, leading to a rise in [Ca2+]i, causing sustained Ca2+ entry, which could be attributable to an endoplasmic reticulum (ER) store depletion. Such prolonged elevation in [Ca2+]i can in turn produce an ER stress response, subsequently induce ROS generation, which further can initiate the downstream DNA damage, resulting in apoptotic and necrotic cell death, leading to tubular cell injury. Melamine-induced CSR activation leads to ROS generation that subsequently activates(AKI the following pathways to mediate tubular cell death: 1) activation of mitochondrial proapoptotic (BAX/BCL-2) pathway, 2) expression of TGF-β1, promoting fibronectin production, 3) cytotoxicity resulting in necrosis, and 4) caspase activation via pERK1/2.
